glial cell migration enabled by glrx2 (D. rerio)
GO-CAM causal activity model. Organism: Danio rerio.

Activities:
1. activity of glrx2 [mutant phenotype: PMID 34952462]
   is causally upstream of or within glial cell migration [mutant phenotype: PMID 34952462]

Gene products: glrx2